Pathway figure: Transcription yields a continuous supply of some types of pri-miRNA transcripts, capped and polyadenylated
Paper: microRNA expression in the prefrontal cortex of individuals with schizophrenia and schizoaffective disorder. Diana O Perkins, et al. Genome Biol. 2007;8(2):R27-R27. PMC1852419, Figure 4
Automatic matches of the figure's words to Homo sapiens gene names (unchecked): DGCR8, LARGE1, DROSHA

Caption: Transcription yields a continuous supply of some types of pri-miRNA transcripts, capped and polyadenylated. hnRNPs are hypothesized to shape the pri-miRNA into linear and hairpin sections. A signaling system somehow recruits and activates unknown factors that select particular pre-miRNA hairpins on a particular pri-miRNA for excision and processing in the miRNA pathway. We hypothesize that this system might include a binding motif. RNASEN and DGCR8 are products of genes 29102 and 54487.
